1-(6-(3,5-dichloro-4-hydroxyphenyl)-4-((4-((dimethylamino)methyl)cyclohexyl)amino)-1,5-naphthyridin-3-yl)ethanone
Mus musculus, Comparative Toxicogenomics Database, MeSH C585656

Effects on cell and tissue processes:
- 1-(6-(3,5-dichloro-4-hydroxyphenyl)-4-((4-((dimethylamino)methyl)cyclohexyl)amino)-1,5-naphthyridin-3-yl)ethanone results in increased apoptotic process, in Ovarian Follicle (PMID 35760214)
- 1-(6-(3,5-dichloro-4-hydroxyphenyl)-4-((4-((dimethylamino)methyl)cyclohexyl)amino)-1,5-naphthyridin-3-yl)ethanone results in increased cell death, in Oocytes (PMID 35760214)
- 1-(6-(3,5-dichloro-4-hydroxyphenyl)-4-((4-((dimethylamino)methyl)cyclohexyl)amino)-1,5-naphthyridin-3-yl)ethanone results in decreased chromosome organization involved in meiotic cell cycle, in Oocytes (PMID 35760214)
- [1-(6-(3,5-dichloro-4-hydroxyphenyl)-4-((4-((dimethylamino)methyl)cyclohexyl)amino)-1,5-naphthyridin-3-yl)ethanone results in decreased meiotic spindle assembly] which results in decreased chromosome organization involved in meiotic cell cycle, in Oocytes (PMID 35760214)
- 1-(6-(3,5-dichloro-4-hydroxyphenyl)-4-((4-((dimethylamino)methyl)cyclohexyl)amino)-1,5-naphthyridin-3-yl)ethanone results in increased detection of oxidative stress, in Oocytes (PMID 35760214)
- [1-(6-(3,5-dichloro-4-hydroxyphenyl)-4-((4-((dimethylamino)methyl)cyclohexyl)amino)-1,5-naphthyridin-3-yl)ethanone results in increased detection of oxidative stress] which results in increased abundance of Reactive Oxygen Species, in Oocytes (PMID 35760214)
- 1-(6-(3,5-dichloro-4-hydroxyphenyl)-4-((4-((dimethylamino)methyl)cyclohexyl)amino)-1,5-naphthyridin-3-yl)ethanone results in increased DNA catabolic process, endonucleolytic, in Ovarian Follicle, Oocytes (PMID 35760214)
- 1-(6-(3,5-dichloro-4-hydroxyphenyl)-4-((4-((dimethylamino)methyl)cyclohexyl)amino)-1,5-naphthyridin-3-yl)ethanone results in increased DNA catabolic process, endonucleolytic, in Ovarian Follicle, Granulosa Cells (PMID 35760214)
- [1-(6-(3,5-dichloro-4-hydroxyphenyl)-4-((4-((dimethylamino)methyl)cyclohexyl)amino)-1,5-naphthyridin-3-yl)ethanone results in increased DNA catabolic process, endonucleolytic] which results in increased abundance of H2AX protein, in Ovarian Follicle, Granulosa Cells (PMID 35760214)
- [1-(6-(3,5-dichloro-4-hydroxyphenyl)-4-((4-((dimethylamino)methyl)cyclohexyl)amino)-1,5-naphthyridin-3-yl)ethanone results in increased DNA catabolic process, endonucleolytic] which results in increased expression of H2AX protein, in Ovarian Follicle, Oocytes (PMID 35760214)
- 1-(6-(3,5-dichloro-4-hydroxyphenyl)-4-((4-((dimethylamino)methyl)cyclohexyl)amino)-1,5-naphthyridin-3-yl)ethanone results in decreased female gonad development, in Ovary (PMID 35760214)
- [1-(6-(3,5-dichloro-4-hydroxyphenyl)-4-((4-((dimethylamino)methyl)cyclohexyl)amino)-1,5-naphthyridin-3-yl)ethanone results in decreased meiotic cell cycle process involved in oocyte maturation] which affects germinal vesicle, in Oocytes (PMID 35760214)
- 1-(6-(3,5-dichloro-4-hydroxyphenyl)-4-((4-((dimethylamino)methyl)cyclohexyl)amino)-1,5-naphthyridin-3-yl)ethanone affects meiotic cell cycle process, in Oocytes (PMID 35760214)
- [1-(6-(3,5-dichloro-4-hydroxyphenyl)-4-((4-((dimethylamino)methyl)cyclohexyl)amino)-1,5-naphthyridin-3-yl)ethanone affects meiotic cell cycle process] which results in decreased oocyte maturation, in Oocytes (PMID 35760214)
- [1-(6-(3,5-dichloro-4-hydroxyphenyl)-4-((4-((dimethylamino)methyl)cyclohexyl)amino)-1,5-naphthyridin-3-yl)ethanone affects meiotic cell cycle process] which results in decreased ovulation, in Oocytes (PMID 35760214)
- 1-(6-(3,5-dichloro-4-hydroxyphenyl)-4-((4-((dimethylamino)methyl)cyclohexyl)amino)-1,5-naphthyridin-3-yl)ethanone results in decreased meiotic cell cycle process involved in oocyte maturation, in Oocytes (PMID 35760214)
- 1-(6-(3,5-dichloro-4-hydroxyphenyl)-4-((4-((dimethylamino)methyl)cyclohexyl)amino)-1,5-naphthyridin-3-yl)ethanone results in decreased meiotic spindle assembly, in Oocytes (PMID 35760214)
- 1-(6-(3,5-dichloro-4-hydroxyphenyl)-4-((4-((dimethylamino)methyl)cyclohexyl)amino)-1,5-naphthyridin-3-yl)ethanone results in decreased oocyte maturation, in Oocytes (PMID 35760214)
- 1-(6-(3,5-dichloro-4-hydroxyphenyl)-4-((4-((dimethylamino)methyl)cyclohexyl)amino)-1,5-naphthyridin-3-yl)ethanone results in increased ovarian follicle atresia, in Ovarian Follicle (PMID 35760214)
- 1-(6-(3,5-dichloro-4-hydroxyphenyl)-4-((4-((dimethylamino)methyl)cyclohexyl)amino)-1,5-naphthyridin-3-yl)ethanone results in decreased ovulation, in Oocytes (PMID 35760214)
- 1-(6-(3,5-dichloro-4-hydroxyphenyl)-4-((4-((dimethylamino)methyl)cyclohexyl)amino)-1,5-naphthyridin-3-yl)ethanone results in decreased polar body extrusion after meiotic divisions, in Oocytes (PMID 35760214)
- 1-(6-(3,5-dichloro-4-hydroxyphenyl)-4-((4-((dimethylamino)methyl)cyclohexyl)amino)-1,5-naphthyridin-3-yl)ethanone affects protein import into nucleus, in Oocytes (PMID 35760214)
- [1-(6-(3,5-dichloro-4-hydroxyphenyl)-4-((4-((dimethylamino)methyl)cyclohexyl)amino)-1,5-naphthyridin-3-yl)ethanone affects protein import into nucleus] which results in decreased import of CCNB1 protein, in Oocytes (PMID 35760214)
- 1-(6-(3,5-dichloro-4-hydroxyphenyl)-4-((4-((dimethylamino)methyl)cyclohexyl)amino)-1,5-naphthyridin-3-yl)ethanone affects reactive oxygen species metabolic process, in Oocytes (PMID 35760214)
- [1-(6-(3,5-dichloro-4-hydroxyphenyl)-4-((4-((dimethylamino)methyl)cyclohexyl)amino)-1,5-naphthyridin-3-yl)ethanone affects reactive oxygen species metabolic process] which results in increased abundance of Reactive Oxygen Species, in Oocytes (PMID 35760214)
- 1-(6-(3,5-dichloro-4-hydroxyphenyl)-4-((4-((dimethylamino)methyl)cyclohexyl)amino)-1,5-naphthyridin-3-yl)ethanone affects regulation of mitochondrial membrane potential, in Oocytes (PMID 35760214)
